Functional gene networks identified using IPA from differentially expressed genes between control and 300 nM reversine-treated annulus fibrosus cells
Reversine Enhances Generation of Progenitor-like Cells by Dedifferentiation of Annulus Fibrosus Cells. Mansi Saraiya, et al. Tissue Eng Part A. 2010 Apr;16(4):1443-1455. PMC2952128, FIG. 4

Functional gene networks identified using IPA from differentially expressed genes between control and 300 nM reversine-treated annulus fibrosus cells. (A) Cellular assembly and organization and nutritional disease gene (score 41); (B) DNA replication, recombination, and repair, cancer, and cell death network (score 22). Nodes represent genes, whereas shapes represent a functional class of gene product. Intensity of the node color indicates degree of overexpression (red) and the degree of downregulation (green). Genes in uncolored nodes were not identified as differentially expressed and were integrated into computationally generated networks based on information in the IPA database. IPA, Ingenuity Pathway Analysis. Color images available online at www.liebertonline.com/ten.

Text mining of the figure suggests these Homo sapiens genes: ITGA6, BTG2, CD55, TNFSF18, TPX2, CKAP2, ORM2, PAX7, TTC14, BMI1, TP53, VPS33A, KRT20, NCAPH, CAPG, CASC2, KIF4A, DNAJB4, AHNAK, NCAPD2, TLL1, CNN1
